A KEGG ortholog group

## Diseases
  Rett syndrome (H00440)
  X-linked syndromic intellectual developmental disorder (H00658)
  MECP2-related severe neonatal encephalopathy (H01211)
  Autism (H02111)
  MECP2 duplication syndrome (H03131)

## Functional classification
  KEGG Orthology (KO) > Brite Hierarchies > Protein families: genetic information processing > Chromosome and associated proteins
  Chromosome and associated proteins > Eukaryotic type > Heterochromatin formation proteins > MBPs (metylated DNA binding proteins)

Name of this ortholog: methyl CpG binding protein 2
KEGG ortholog K11588
Symbol: MECP2

## Genes in model organisms
  Homo sapiens (human): MECP2
  Mus musculus (house mouse): Mecp2
  Rattus norvegicus (rat): Mecp2
  Danio rerio (zebrafish): mecp2

## References
  Guy J et al. The Role of MeCP2 in the Brain. Annu Rev Cell Dev Biol 27:631-52 (2011) doi:10.1146/annurev-cellbio-092910-154121
  Deng JV et al. MeCP2 phosphorylation limits psychostimulant-induced behavioral and neuronal plasticity. J Neurosci 34:4519-27 (2014) doi:10.1523/JNEUROSCI.2821-13.2014
